Reaction: FMNH2 + 2-methylpropan-1-amine + O2 = FMN + 2 H(+) + N-(2-methylpropyl)hydroxylamine + H2O
Mass and charge balanced.

The same reaction in each source database:
- MetaCyc: 2-methylpropan-1-amine + dioxygen + FMNH2 => N-(2-methylpropyl)hydroxylamine + H2O + FMN + 2 H+
- Rhea: 2-methylpropan-1-amine + FMNH2 + O2 = N-(2-methylpropyl)hydroxylamine + FMN + H2O + 2 H(+)

Names: isobutylamine N-monooxygenase
EC numbers: 1.14.14.30 (isobutylamine N-monooxygenase)
Source identifiers: MetaCyc RXN-18743, Rhea 49804
MetaNetX MNXR198655
